retinal (cpd38962) in ModelSEED biochemistry

formula C20H28O, charge 0; SMILES CC(C=CC=C(C)C=CC1=C(C)CCCC1(C)C)=CC=O; InChIKey NCYCYZXNIZJOKI-UHFFFAOYSA-N

Synonyms: 3,7-dimethyl-9-(2,6,6-trimethylcyclohex-1-en-1-yl)nona-2,4,6,8-tetraenal; a retinal

MetaCyc Retinals; ChEBI 15035

Consumed in:
- H2O + NAD + retinal => NADH + 2 H+ + retinoate (rxn49039)
- H2O + O2 + retinal => H2O2 + H+ + retinoate (rxn54147)